Virtual Cell model, repository ChrisAlexNorman/SynaSim: Two Clusters 200nm Indiv Master

cloned from 'Two Clusters Master' owned by user cnorman
cloned from 'Model 2 - two clusters' owned by user Mendonca_et_al_2022
cloned from 'Model 2 - two clusters' owned by user SnFr_project1
cloned from 'Nat_Comm_project' owned by user virtual_synapse
cloned from 'CaM_project_11' owned by user yuliatimka_1_001
cloned from 'CaM_project_7' owned by user Volynski_1_001
cloned from 'CaM_project_6' owned by user yuliatimka_1_001
cloned from 'PCD_004_Gauss_pump1' owned by user Volynski_1_001
cloned from 'PCD_003_NL_pump1' owned by user yuliatimka_1_001
cloned from 'PCD_003_NL_pump1' owned by user Volynski_1_001
cloned from 'PCD_001' owned by user Volynski
cloned from '!Test model 1' owned by user yuliatimka

Compartments: extracellular; cytosol; Membrane

Species
- CaNrCaNrCaCrCaCr [cytosol]: initial (5.41E-9 * CaM1_initial)
- CaEnB2 [cytosol]: initial 16.551
- CaNrCaNrCaCtCr [cytosol]: initial (5.63E-8 * CaM1_initial)
- ATPCa [cytosol]: initial 0.014
- CaEnB1 [cytosol]: initial 10.304
- EnB2 [cytosol]: initial 78.449
- NtNtCtCt [cytosol]: initial (0.996 * CaM1_initial)
- CaNtNrCtCt [cytosol]: initial (4.79E-4 * CaM1_initial)
- NtNtCaCtCr [cytosol]: initial (0.00322 * CaM1_initial)
- pump [Membrane]: initial (z < 0.415)
- NtNtCaCrCaCr [cytosol]: initial (3.09E-4 * CaM1_initial)
- ATP [cytosol]: initial 57.986
- Ca [cytosol]: initial 0.05
- CaNrCaNrCtCt [cytosol]: initial (1.74E-5 * CaM1_initial)
- CaNtNrCaCrCaCr [cytosol]: initial (1.49E-7 * CaM1_initial)
- CaNtNrCaCtCr [cytosol]: initial (1.55E-6 * CaM1_initial)
- EnB1 [cytosol]: initial 84.696
- Ca_extracellular [extracellular]: initial 0
- ntntctct [cytosol]: initial ((0.996 * (((x ^ 2.0) + (y ^ 2.0) + (z ^ 2.0)) >= 0.0841) * (z < 0.245) * mem1 * CaM2_initial) + (0.996 * (z >= 0.245) * mem2 * CaM2_initial))
- Cantnrctct [cytosol]: initial ((4.79E-4 * (((x ^ 2.0) + (y ^ 2.0) + (z ^ 2.0)) >= 0.0841) * (z < 0.245) * mem1 * CaM2_initial) + (4.79E-4 * (z >= 0.245) * mem2 * CaM2_initial))
- ntntCactcr [cytosol]: initial ((0.00322 * (((x ^ 2.0) + (y ^ 2.0) + (z ^ 2.0)) >= 0.0841) * (z < 0.245) * mem1 * CaM2_initial) + (0.00322 * (z >= 0.245) * mem2 * CaM2_initial))
- CanrCanrctct [cytosol]: initial ((1.74E-5 * (((x ^ 2.0) + (y ^ 2.0) + (z ^ 2.0)) >= 0.0841) * (z < 0.245) * mem1 * CaM2_initial) + (1.74E-5 * (z >= 0.245) * mem2 * CaM2_initial))
- CantnrCactcr [cytosol]: initial ((1.55E-6 * (((x ^ 2.0) + (y ^ 2.0) + (z ^ 2.0)) >= 0.0841) * (z < 0.245) * mem1 * CaM2_initial) + (1.55E-6 * (z >= 0.245) * mem2 * CaM2_initial))
- ntntCacrCacr [cytosol]: initial ((3.09E-4 * (((x ^ 2.0) + (y ^ 2.0) + (z ^ 2.0)) >= 0.0841) * (z < 0.245) * mem1 * CaM2_initial) + (3.09E-4 * (z >= 0.245) * mem2 * CaM2_initial))
- CanrCanrCactcr [cytosol]: initial ((5.63E-8 * (((x ^ 2.0) + (y ^ 2.0) + (z ^ 2.0)) >= 0.0841) * (z < 0.245) * mem1 * CaM2_initial) + (5.63E-8 * (z >= 0.245) * mem2 * CaM2_initial))
- CantnrCacrCacr [cytosol]: initial ((1.49E-7 * (((x ^ 2.0) + (y ^ 2.0) + (z ^ 2.0)) >= 0.0841) * (z < 0.245) * mem1 * CaM2_initial) + (1.49E-7 * (z >= 0.245) * mem2 * CaM2_initial))
- CanrCanrCacrCacr [cytosol]: initial ((5.41E-9 * (((x ^ 2.0) + (y ^ 2.0) + (z ^ 2.0)) >= 0.0841) * (z < 0.245) * mem1 * CaM2_initial) + (5.41E-9 * mem2 * CaM2_initial * (z >= 0.245)))
- CaChC1PQ1_Membrane [Membrane]: initial ((x >= (xC1PQ1 - (0.5 * dC1PQ1))) * (x <= (xC1PQ1 + (0.5 * dC1PQ1))) * (y >= (yC1PQ1 - (0.5 * dC1PQ1))) * (y <= (yC1PQ1 + (0.5 * dC1PQ1))) * (z >= 0.42))
- CaChC1PQ2_Membrane [Membrane]: initial ((x >= (xC1PQ2 - (0.5 * dC1PQ2))) * (x <= (xC1PQ2 + (0.5 * dC1PQ2))) * (y >= (yC1PQ2 - (0.5 * dC1PQ2))) * (y <= (yC1PQ2 + (0.5 * dC1PQ2))) * (z >= 0.42))
- CaChC1PQ3_Membrane [Membrane]: initial ((x >= (xC1PQ3 - (0.5 * dC1PQ3))) * (x <= (xC1PQ3 + (0.5 * dC1PQ3))) * (y >= (yC1PQ3 - (0.5 * dC1PQ3))) * (y <= (yC1PQ3 + (0.5 * dC1PQ3))) * (z >= 0.42))
- CaChC1PQ4_Membrane [Membrane]: initial ((x >= (xC1PQ4 - (0.5 * dC1PQ4))) * (x <= (xC1PQ4 + (0.5 * dC1PQ4))) * (y >= (yC1PQ4 - (0.5 * dC1PQ4))) * (y <= (yC1PQ4 + (0.5 * dC1PQ4))) * (z >= 0.42))
- CaChC1PQ6_Membrane [Membrane]: initial ((x >= (xC1PQ6 - (0.5 * dC1PQ6))) * (x <= (xC1PQ6 + (0.5 * dC1PQ6))) * (y >= (yC1PQ6 - (0.5 * dC1PQ6))) * (y <= (yC1PQ6 + (0.5 * dC1PQ6))) * (z >= 0.42))
- CaChC1PQ5_Membrane [Membrane]: initial ((x >= (xC1PQ5 - (0.5 * dC1PQ5))) * (x <= (xC1PQ5 + (0.5 * dC1PQ5))) * (y >= (yC1PQ5 - (0.5 * dC1PQ5))) * (y <= (yC1PQ5 + (0.5 * dC1PQ5))) * (z >= 0.42))
- CaChC1PQ7_Membrane [Membrane]: initial ((x >= (xC1PQ7 - (0.5 * dC1PQ7))) * (x <= (xC1PQ7 + (0.5 * dC1PQ7))) * (y >= (yC1PQ7 - (0.5 * dC1PQ7))) * (y <= (yC1PQ7 + (0.5 * dC1PQ7))) * (z >= 0.42))
- CaChC1N1_Membrane [Membrane]: initial ((x >= (xC1N1 - (0.5 * dC1N1))) * (x <= (xC1N1 + (0.5 * dC1N1))) * (y >= (yC1N1 - (0.5 * dC1N1))) * (y <= (yC1N1 + (0.5 * dC1N1))) * (z >= 0.42))
- CaChC1N5_Membrane [Membrane]: initial ((x >= (xC1N5 - (0.5 * dC1N5))) * (x <= (xC1N5 + (0.5 * dC1N5))) * (y >= (yC1N5 - (0.5 * dC1N5))) * (y <= (yC1N5 + (0.5 * dC1N5))) * (z >= 0.42))
- CaChC1R1_Membrane [Membrane]: initial ((x >= (xC1R1 - (0.5 * dC1R1))) * (x <= (xC1R1 + (0.5 * dC1R1))) * (y >= (yC1R1 - (0.5 * dC1R1))) * (y <= (yC1R1 + (0.5 * dC1R1))) * (z >= 0.42))
- CaChC1N2_Membrane [Membrane]: initial ((x >= (xC1N2 - (0.5 * dC1N2))) * (x <= (xC1N2 + (0.5 * dC1N2))) * (y >= (yC1N2 - (0.5 * dC1N2))) * (y <= (yC1N2 + (0.5 * dC1N2))) * (z >= 0.42))
- CaChC1N8_Membrane [Membrane]: initial ((x >= (xC1N8 - (0.5 * dC1N8))) * (x <= (xC1N8 + (0.5 * dC1N8))) * (y >= (yC1N8 - (0.5 * dC1N8))) * (y <= (yC1N8 + (0.5 * dC1N8))) * (z >= 0.42))
- CaChC1N7_Membrane [Membrane]: initial ((x >= (xC1N7 - (0.5 * dC1N7))) * (x <= (xC1N7 + (0.5 * dC1N7))) * (y >= (yC1N7 - (0.5 * dC1N7))) * (y <= (yC1N7 + (0.5 * dC1N7))) * (z >= 0.42))
- CaChC1N4_Membrane [Membrane]: initial ((x >= (xC1N4 - (0.5 * dC1N4))) * (x <= (xC1N4 + (0.5 * dC1N4))) * (y >= (yC1N4 - (0.5 * dC1N4))) * (y <= (yC1N4 + (0.5 * dC1N4))) * (z >= 0.42))
- CaChC1N6_Membrane [Membrane]: initial ((x >= (xC1N6 - (0.5 * dC1N6))) * (x <= (xC1N6 + (0.5 * dC1N6))) * (y >= (yC1N6 - (0.5 * dC1N6))) * (y <= (yC1N6 + (0.5 * dC1N6))) * (z >= 0.42))
- CaChC1N3_Membrane [Membrane]: initial ((x >= (xC1N3 - (0.5 * dC1N3))) * (x <= (xC1N3 + (0.5 * dC1N3))) * (y >= (yC1N3 - (0.5 * dC1N3))) * (y <= (yC1N3 + (0.5 * dC1N3))) * (z >= 0.42))
- CaChC2N3_Membrane [Membrane]: initial ((x >= (xC2N3 - (0.5 * dC2N3))) * (x <= (xC2N3 + (0.5 * dC2N3))) * (y >= (yC2N3 - (0.5 * dC2N3))) * (y <= (yC2N3 + (0.5 * dC2N3))) * (z >= 0.42))
- CaChC2N1_Membrane [Membrane]: initial ((x >= (xC2N1 - (0.5 * dC2N1))) * (x <= (xC2N1 + (0.5 * dC2N1))) * (y >= (yC2N1 - (0.5 * dC2N1))) * (y <= (yC2N1 + (0.5 * dC2N1))) * (z >= 0.42))
- CaChC2N8_Membrane [Membrane]: initial ((x >= (xC2N8 - (0.5 * dC2N8))) * (x <= (xC2N8 + (0.5 * dC2N8))) * (y >= (yC2N8 - (0.5 * dC2N8))) * (y <= (yC2N8 + (0.5 * dC2N8))) * (z >= 0.42))
- CaChC2N7_Membrane [Membrane]: initial ((x >= (xC2N7 - (0.5 * dC2N7))) * (x <= (xC2N7 + (0.5 * dC2N7))) * (y >= (yC2N7 - (0.5 * dC2N7))) * (y <= (yC2N7 + (0.5 * dC2N7))) * (z >= 0.42))
- CaChC2N4_Membrane [Membrane]: initial ((x >= (xC2N4 - (0.5 * dC2N4))) * (x <= (xC2N4 + (0.5 * dC2N4))) * (y >= (yC2N4 - (0.5 * dC2N4))) * (y <= (yC2N4 + (0.5 * dC2N4))) * (z >= 0.42))
- CaChC2PQ7_Membrane [Membrane]: initial ((x >= (xC2PQ7 - (0.5 * dC2PQ7))) * (x <= (xC2PQ7 + (0.5 * dC2PQ7))) * (y >= (yC2PQ7 - (0.5 * dC2PQ7))) * (y <= (yC2PQ7 + (0.5 * dC2PQ7))) * (z >= 0.42))
- CaChC2N5_Membrane [Membrane]: initial ((x >= (xC2N5 - (0.5 * dC2N5))) * (x <= (xC2N5 + (0.5 * dC2N5))) * (y >= (yC2N5 - (0.5 * dC2N5))) * (y <= (yC2N5 + (0.5 * dC2N5))) * (z >= 0.42))
- CaChC2PQ5_Membrane [Membrane]: initial ((x >= (xC2PQ5 - (0.5 * dC2PQ5))) * (x <= (xC2PQ5 + (0.5 * dC2PQ5))) * (y >= (yC2PQ5 - (0.5 * dC2PQ5))) * (y <= (yC2PQ5 + (0.5 * dC2PQ5))) * (z >= 0.42))
- CaChC2N2_Membrane [Membrane]: initial ((x >= (xC2N2 - (0.5 * dC2N2))) * (x <= (xC2N2 + (0.5 * dC2N2))) * (y >= (yC2N2 - (0.5 * dC2N2))) * (y <= (yC2N2 + (0.5 * dC2N2))) * (z >= 0.42))
- CaChC2PQ2_Membrane [Membrane]: initial ((x >= (xC2PQ2 - (0.5 * dC2PQ2))) * (x <= (xC2PQ2 + (0.5 * dC2PQ2))) * (y >= (yC2PQ2 - (0.5 * dC2PQ2))) * (y <= (yC2PQ2 + (0.5 * dC2PQ2))) * (z >= 0.42))
- CaChC2PQ3_Membrane [Membrane]: initial ((x >= (xC2PQ3 - (0.5 * dC2PQ3))) * (x <= (xC2PQ3 + (0.5 * dC2PQ3))) * (y >= (yC2PQ3 - (0.5 * dC2PQ3))) * (y <= (yC2PQ3 + (0.5 * dC2PQ3))) * (z >= 0.42))
- CaChC2PQ1_Membrane [Membrane]: initial ((x >= (xC2PQ1 - (0.5 * dC2PQ1))) * (x <= (xC2PQ1 + (0.5 * dC2PQ1))) * (y >= (yC2PQ1 - (0.5 * dC2PQ1))) * (y <= (yC2PQ1 + (0.5 * dC2PQ1))) * (z >= 0.42))
- CaChC2PQ4_Membrane [Membrane]: initial ((x >= (xC2PQ4 - (0.5 * dC2PQ4))) * (x <= (xC2PQ4 + (0.5 * dC2PQ4))) * (y >= (yC2PQ4 - (0.5 * dC2PQ4))) * (y <= (yC2PQ4 + (0.5 * dC2PQ4))) * (z >= 0.42))
- CaChC2R1_Membrane [Membrane]: initial ((x >= (xC2R1 - (0.5 * dC2R1))) * (x <= (xC2R1 + (0.5 * dC2R1))) * (y >= (yC2R1 - (0.5 * dC2R1))) * (y <= (yC2R1 + (0.5 * dC2R1))) * (z >= 0.42))
- CaChC2PQ6_Membrane [Membrane]: initial ((x >= (xC2PQ6 - (0.5 * dC2PQ6))) * (x <= (xC2PQ6 + (0.5 * dC2PQ6))) * (y >= (yC2PQ6 - (0.5 * dC2PQ6))) * (y <= (yC2PQ6 + (0.5 * dC2PQ6))) * (z >= 0.42))
- CaChC2N6_Membrane [Membrane]: initial ((x >= (xC2N6 - (0.5 * dC2N6))) * (x <= (xC2N6 + (0.5 * dC2N6))) * (y >= (yC2N6 - (0.5 * dC2N6))) * (y <= (yC2N6 + (0.5 * dC2N6))) * (z >= 0.42))

Reactions
1. EnB2 reaction: EnB2 [cytosol] + Ca [cytosol] <=> CaEnB2 [cytosol]
   rate = (((Kf * EnB2) * Ca) - (Kr * CaEnB2))
   with Kf = 11 s-1.uM-1, Kr = 2.607 s-1
   in cytosol
2. (ddd): CaNtNrCaCtCr [cytosol] + Ca [cytosol] <=> CaNtNrCaCrCaCr [cytosol]
   rate = (((Kf * CaNtNrCaCtCr) * Ca) - (Kr * CaNtNrCaCrCaCr))
   with Kf = 25 s-1.uM-1, Kr = 13 s-1
   in cytosol
3. (aaa): NtNtCaCrCaCr [cytosol] + Ca [cytosol] <=> CaNtNrCaCrCaCr [cytosol]
   rate = (((Kf * NtNtCaCrCaCr) * Ca) - (Kr * CaNtNrCaCrCaCr))
   with Kf = 1540 s-1.uM-1, Kr = 160000 s-1
   in cytosol
4. (bb): CaNtNrCtCt [cytosol] + Ca [cytosol] <=> CaNrCaNrCtCt [cytosol]
   rate = (((Kf * CaNtNrCtCt) * Ca) - (Kr * CaNrCaNrCtCt))
   with Kf = 32000 s-1.uM-1, Kr = 44000 s-1
   in cytosol
5. (dd): NtNtCaCtCr [cytosol] + Ca [cytosol] <=> NtNtCaCrCaCr [cytosol]
   rate = (((Kf * NtNtCaCtCr) * Ca) - (Kr * NtNtCaCrCaCr))
   with Kf = 25 s-1.uM-1, Kr = 13 s-1
   in cytosol
6. (bbb): CaNtNrCaCtCr [cytosol] + Ca [cytosol] <=> CaNrCaNrCaCtCr [cytosol]
   rate = (((Kf * CaNtNrCaCtCr) * Ca) - (Kr * CaNrCaNrCaCtCr))
   with Kf = 32000 s-1.uM-1, Kr = 44000 s-1
   in cytosol
7. (dddd): Ca [cytosol] + CaNrCaNrCaCtCr [cytosol] <=> CaNrCaNrCaCrCaCr [cytosol]
   rate = (((Kf * Ca) * CaNrCaNrCaCtCr) - (Kr * CaNrCaNrCaCrCaCr))
   with Kf = 25 s-1.uM-1, Kr = 13 s-1
   in cytosol
8. (A): ntntctct [cytosol] + Ca [cytosol] <=> Cantnrctct [cytosol]
   rate = (((Kf * ntntctct) * Ca) - (Kr * Cantnrctct))
   with Kf = 1540 s-1.uM-1, Kr = 160000 s-1
   in cytosol
9. (cc): Ca [cytosol] + CaNtNrCtCt [cytosol] <=> CaNtNrCaCtCr [cytosol]
   rate = (((Kf * Ca) * CaNtNrCtCt) - (Kr * CaNtNrCaCtCr))
   with Kf = 168 s-1.uM-1, Kr = 2600 s-1
   in cytosol
10. (a): NtNtCtCt [cytosol] + Ca [cytosol] <=> CaNtNrCtCt [cytosol]
   rate = (((Kf * NtNtCtCt) * Ca) - (Kr * CaNtNrCtCt))
   with Kf = 1540 s-1.uM-1, Kr = 160000 s-1
   in cytosol
11. (C): ntntctct [cytosol] + Ca [cytosol] <=> ntntCactcr [cytosol]
   rate = (((Kf * ntntctct) * Ca) - (Kr * ntntCactcr))
   with Kf = 168 s-1.uM-1, Kr = 2600 s-1
   in cytosol
12. (CCC): CanrCanrctct [cytosol] + Ca [cytosol] <=> CanrCanrCactcr [cytosol]
   rate = (((Kf * CanrCanrctct) * Ca) - (Kr * CanrCanrCactcr))
   with Kf = 168 s-1.uM-1, Kr = 2600 s-1
   in cytosol
13. (BB): Ca [cytosol] + Cantnrctct [cytosol] <=> CanrCanrctct [cytosol]
   rate = (((Kf * Ca) * Cantnrctct) - (Kr * CanrCanrctct))
   with Kf = 32000 s-1.uM-1, Kr = 44000 s-1
   in cytosol
14. (CC): Ca [cytosol] + Cantnrctct [cytosol] <=> CantnrCactcr [cytosol]
   rate = (((Kf * Ca) * Cantnrctct) - (Kr * CantnrCactcr))
   with Kf = 168 s-1.uM-1, Kr = 2600 s-1
   in cytosol
15. (BBB): CantnrCactcr [cytosol] + Ca [cytosol] <=> CanrCanrCactcr [cytosol]
   rate = (((Kf * CantnrCactcr) * Ca) - (Kr * CanrCanrCactcr))
   with Kf = 32000 s-1.uM-1, Kr = 44000 s-1
   in cytosol
16. (DDD): CantnrCactcr [cytosol] + Ca [cytosol] <=> CantnrCacrCacr [cytosol]
   rate = (((Kf * CantnrCactcr) * Ca) - (Kr * CantnrCacrCacr))
   with Kf = 25 s-1.uM-1, Kr = 13 s-1
   in cytosol
17. (AAA): ntntCacrCacr [cytosol] + Ca [cytosol] <=> CantnrCacrCacr [cytosol]
   rate = (((Kf * ntntCacrCacr) * Ca) - (Kr * CantnrCacrCacr))
   with Kf = 1540 s-1.uM-1, Kr = 160000 s-1
   in cytosol
18. (BBBB): CantnrCacrCacr [cytosol] + Ca [cytosol] <=> CanrCanrCacrCacr [cytosol]
   rate = (((Kf * CantnrCacrCacr) * Ca) - (Kr * CanrCanrCacrCacr))
   with Kf = 32000 s-1.uM-1, Kr = 44000 s-1
   in cytosol
19. r2: ntntCacrCacr [cytosol] <=> NtNtCaCrCaCr [cytosol]
   rate = ((Kf * ntntCacrCacr) - (Kr * NtNtCaCrCaCr))
   with Kf = 1e+06 s-1, Kr = 0 s-1
   in cytosol
20. (ccc): Ca [cytosol] + CaNrCaNrCtCt [cytosol] <=> CaNrCaNrCaCtCr [cytosol]
   rate = (((Kf * Ca) * CaNrCaNrCtCt) - (Kr * CaNrCaNrCaCtCr))
   with Kf = 168 s-1.uM-1, Kr = 2600 s-1
   in cytosol
21. EnB1 reaction: EnB1 [cytosol] + Ca [cytosol] <=> CaEnB1 [cytosol]
   rate = (((Kf * EnB1) * Ca) - (Kr * CaEnB1))
   with Kf = 87 s-1.uM-1, Kr = 35.757 s-1
   in cytosol
22. (bbbb): Ca [cytosol] + CaNtNrCaCrCaCr [cytosol] <=> CaNrCaNrCaCrCaCr [cytosol]
   rate = (((Kf * Ca) * CaNtNrCaCrCaCr) - (Kr * CaNrCaNrCaCrCaCr))
   with Kf = 32000 s-1.uM-1, Kr = 44000 s-1
   in cytosol
23. (c): NtNtCtCt [cytosol] + Ca [cytosol] <=> NtNtCaCtCr [cytosol]
   rate = (((Kf * NtNtCtCt) * Ca) - (Kr * NtNtCaCtCr))
   with Kf = 168 s-1.uM-1, Kr = 2600 s-1
   in cytosol
24. (aa): NtNtCaCtCr [cytosol] + Ca [cytosol] <=> CaNtNrCaCtCr [cytosol]
   rate = (((Kf * NtNtCaCtCr) * Ca) - (Kr * CaNtNrCaCtCr))
   with Kf = 1540 s-1.uM-1, Kr = 160000 s-1
   in cytosol
25. (AA): ntntCactcr [cytosol] + Ca [cytosol] <=> CantnrCactcr [cytosol]
   rate = (((Kf * ntntCactcr) * Ca) - (Kr * CantnrCactcr))
   with Kf = 1540 s-1.uM-1, Kr = 160000 s-1
   in cytosol
26. (DD): ntntCactcr [cytosol] + Ca [cytosol] <=> ntntCacrCacr [cytosol]
   rate = (((Kf * ntntCactcr) * Ca) - (Kr * ntntCacrCacr))
   with Kf = 25 s-1.uM-1, Kr = 13 s-1
   in cytosol
27. r0: CanrCanrCacrCacr [cytosol] <=> CaNrCaNrCaCrCaCr [cytosol]
   rate = ((Kf * CanrCanrCacrCacr) - (Kr * CaNrCaNrCaCrCaCr))
   with Kf = 1e+06 s-1, Kr = 0 s-1
   in cytosol
28. r1: CantnrCacrCacr [cytosol] <=> CaNtNrCaCrCaCr [cytosol]
   rate = ((Kf * CantnrCacrCacr) - (Kr * CaNtNrCaCrCaCr))
   with Kf = 1e+06 s-1, Kr = 0 s-1
   in cytosol
29. Ca to ATP binding: Ca [cytosol] + ATP [cytosol] <=> ATPCa [cytosol]
   rate = (((Kf * Ca) * ATP) - (Kr * ATPCa))
   with Kf = 500 s-1.uM-1, Kr = 100000 s-1
   in cytosol
30. (DDDD): CanrCanrCactcr [cytosol] + Ca [cytosol] <=> CanrCanrCacrCacr [cytosol]
   rate = (((Kf * CanrCanrCactcr) * Ca) - (Kr * CanrCanrCacrCacr))
   with Kf = 25 s-1.uM-1, Kr = 13 s-1
   in cytosol
31. Membrane Extrusion pump: Ca_extracellular [extracellular] <=> Ca [cytosol]
   modifier: pump [Membrane] (raises the rate)
   rate = - (pump * beta * krem * (Ca - Ca_rest) / adjust)
   with Ca_rest = 0.05 uM
   in Membrane
32. Cluster1_PQ1: Ca_extracellular [extracellular] <=> Ca [cytosol]
   modifier: CaChC1PQ1_Membrane [Membrane]
   rate = ((CaChC1PQ1_Membrane * ((716.27 * t) - 0.36380725) * (t >= 5.75E-4) * (t <= 9.75E-4)) * N / (2.0 * _F_ * dC1PQ1 * dC1PQ1))
   in Membrane
33. Cluster1_PQ2: Ca_extracellular [extracellular] <=> Ca [cytosol]
   modifier: CaChC1PQ2_Membrane [Membrane]
   rate = (((CaChC1PQ2_Membrane * ((268.848 * t) - 0.1065396) * (t >= 5.5E-4) * (t <= 5.75E-4)) + (((880.85 * t) - 0.47244175) * (t >= 6.25E-4) * (t <= 6.75E-4)) + (((0.0 * t) + 0.17123) * (t >= 7.25E-4) * (t <= 7.25E-4))) * N / (2.0 * _F_ * dC1PQ2 * dC1PQ2))
   in Membrane
34. Cluster1_PQ3: Ca_extracellular [extracellular] <=> Ca [cytosol]
   modifier: CaChC1PQ3_Membrane [Membrane]
   rate = ((CaChC1PQ3_Membrane * ((817.064 * t) - 0.4295286) * (t >= 6.0E-4) * (t <= 9.0E-4)) * N / (2.0 * _F_ * dC1PQ3 * dC1PQ3))
   in Membrane
35. Cluster1_PQ4: Ca_extracellular [extracellular] <=> Ca [cytosol]
   modifier: CaChC1PQ4_Membrane [Membrane]
   rate = ((CaChC1PQ4_Membrane * ((884.1616 * t) - 0.46978716) * (t >= 6.0E-4) * (t <= 7.25E-4)) * N / (2.0 * _F_ * dC1PQ4 * dC1PQ4))
   in Membrane
36. Cluster1_PQ6: Ca_extracellular [extracellular] <=> Ca [cytosol]
   modifier: CaChC1PQ6_Membrane [Membrane]
   rate = ((CaChC1PQ6_Membrane * ((904.2 * t) - 0.486402) * (t >= 7.0E-4) * (t <= 8.25E-4)) * N / (2.0 * _F_ * dC1PQ6 * dC1PQ6))
   in Membrane
37. Cluster1_PQ5: Ca_extracellular [extracellular] <=> Ca [cytosol]
   modifier: CaChC1PQ5_Membrane [Membrane]
   rate = ((CaChC1PQ5_Membrane * ((793.58618182 * t) - 0.3951456) * (t >= 5.5E-4) * (t <= 8.25E-4)) * N / (2.0 * _F_ * dC1PQ5 * dC1PQ5))
   in Membrane
38. Cluster1_PQ7: Ca_extracellular [extracellular] <=> Ca [cytosol]
   modifier: CaChC1PQ7_Membrane [Membrane]
   rate = (((CaChC1PQ7_Membrane * ((0.0 * t) + 0.0501417) * (t >= 5.0E-4) * (t <= 5.0E-4)) + (((787.37866667 * t) - 0.39173147) * (t >= 5.5E-4) * (t <= 7.75E-4))) * N / (2.0 * _F_ * dC1PQ7 * dC1PQ7))
   in Membrane
39. Cluster1_N1: Ca_extracellular [extracellular] <=> Ca [cytosol]
   modifier: CaChC1N1_Membrane [Membrane]
   rate = ((CaChC1N1_Membrane * ((987.68 * t) - 0.544838) * (t >= 7.0E-4) * (t <= 7.25E-4)) * N / (2.0 * _F_ * dC1N1 * dC1N1))
   in Membrane
40. Cluster1_N5: Ca_extracellular [extracellular] <=> Ca [cytosol]
   modifier: CaChC1N5_Membrane [Membrane]
   rate = ((CaChC1N5_Membrane * ((940.09 * t) - 0.512102) * (t >= 6.5E-4) * (t <= 8.0E-4)) * N / (2.0 * _F_ * dC1N5 * dC1N5))
   in Membrane
41. Cluster1_R1: Ca_extracellular [extracellular] <=> Ca [cytosol]
   modifier: CaChC1R1_Membrane [Membrane]
   rate = (CaChC1R1_Membrane * ((691.48142857 * t) - 0.35050643) * (t >= 6.5E-4) * (t <= 0.001) * N / (2.0 * _F_ * dC1R1 * dC1R1))
   in Membrane
42. Cluster1_N2: Ca_extracellular [extracellular] <=> Ca [cytosol]
   modifier: CaChC1N2_Membrane [Membrane]
   rate = ((CaChC1N2_Membrane * ((846.912 * t) - 0.4427812) * (t >= 7.25E-4) * (t <= 8.5E-4)) * N / (2.0 * _F_ * dC1N2 * dC1N2))
   in Membrane
43. Cluster1_N8: Ca_extracellular [extracellular] <=> Ca [cytosol]
   modifier: CaChC1N8_Membrane [Membrane]
   rate = (((CaChC1N8_Membrane * (( - 527.989 * t) + 0.33172075) * (t >= 4.5E-4) * (t < 5.5E-4)) + (((785.89066667 * t) - 0.39091307) * (t >= 5.5E-4) * (t <= 8.5E-4))) * N / (2.0 * _F_ * dC1N8 * dC1N8))
   in Membrane
44. Cluster1_N7: Ca_extracellular [extracellular] <=> Ca [cytosol]
   modifier: CaChC1N7_Membrane [Membrane]
   rate = (((CaChC1N7_Membrane * ((594.56038095 * t) - 0.28568141) * (t >= 5.5E-4) * (t < 0.001075)) + (((69.49 * t) + 0.27876925) * (t >= 0.001075) * (t <= 0.001175))) * N / (2.0 * _F_ * dC1N7 * dC1N7))
   in Membrane
45. Cluster1_N4: Ca_extracellular [extracellular] <=> Ca [cytosol]
   modifier: CaChC1N4_Membrane [Membrane]
   rate = ((CaChC1N4_Membrane * ((851.86 * t) - 0.4528735) * (t >= 6.75E-4) * (t <= 8.75E-4)) * N / (2.0 * _F_ * dC1N4 * dC1N4))
   in Membrane
46. Cluster1_N6: Ca_extracellular [extracellular] <=> Ca [cytosol]
   modifier: CaChC1N6_Membrane [Membrane]
   rate = ((CaChC1N6_Membrane * ((808.49333333 * t) - 0.41492767) * (t >= 7.25E-4) * (t <= 8.75E-4)) * N / (2.0 * _F_ * dC1N6 * dC1N6))
   in Membrane
47. Cluster1_N3: Ca_extracellular [extracellular] <=> Ca [cytosol]
   modifier: CaChC1N3_Membrane [Membrane]
   rate = ((CaChC1N3_Membrane * ((938.644 * t) - 0.508563) * (t >= 6.25E-4) * (t <= 7.5E-4)) * N / (2.0 * _F_ * dC1N3 * dC1N3))
   in Membrane
48. Cluster2_N3: Ca_extracellular [extracellular] <=> Ca [cytosol]
   modifier: CaChC2N3_Membrane [Membrane]
   rate = ((CaChC2N3_Membrane * ((851.86 * t) - 0.4528735) * (t >= 6.75E-4) * (t <= 8.75E-4)) * N / (2.0 * _F_ * dC2N3 * dC2N3))
   in Membrane
49. Cluster2_N1: Ca_extracellular [extracellular] <=> Ca [cytosol]
   modifier: CaChC2N1_Membrane [Membrane]
   rate = (((CaChC2N1_Membrane * (( - 712.2096 * t) + 0.43304208) * (t >= 4.25E-4) * (t < 5.5E-4)) + (((665.88488889 * t) - 0.32490989) * (t >= 5.5E-4) * (t <= 0.001))) * N / (2.0 * _F_ * dC2N1 * dC2N1))
   in Membrane
50. Cluster2_N8: Ca_extracellular [extracellular] <=> Ca [cytosol]
   modifier: CaChC2N8_Membrane [Membrane]
   rate = ((CaChC2N8_Membrane * ((659.15866667 * t) - 0.32949663) * (t >= 6.5E-4) * (t <= 0.001025)) * N / (2.0 * _F_ * dC2N8 * dC2N8))
   in Membrane
51. Cluster2_N7: Ca_extracellular [extracellular] <=> Ca [cytosol]
   modifier: CaChC2N7_Membrane [Membrane]
   rate = (((CaChC2N7_Membrane * ((616.33936842 * t) - 0.30909382) * (t >= 6.0E-4) * (t < 0.001075)) + (((50.09714286 * t) + 0.29961657) * (t >= 0.001075) * (t <= 0.00125))) * N / (2.0 * _F_ * dC2N7 * dC2N7))
   in Membrane
52. Cluster2_N4: Ca_extracellular [extracellular] <=> Ca [cytosol]
   modifier: CaChC2N4_Membrane [Membrane]
   rate = (((CaChC2N4_Membrane * (( - 14.624 * t) + 0.04937) * (t >= 5.25E-4) * (t < 5.5E-4)) + (((785.89066667 * t) - 0.39091307) * (t >= 5.5E-4) * (t <= 8.5E-4))) * N / (2.0 * _F_ * dC2N4 * dC2N4))
   in Membrane
53. Cluster2_PQ7: Ca_extracellular [extracellular] <=> Ca [cytosol]
   modifier: CaChC2PQ7_Membrane [Membrane]
   rate = (((CaChC2PQ7_Membrane * ((268.848 * t) - 0.1065396) * (t >= 5.5E-4) * (t <= 5.75E-4)) + (((828.14363636 * t) - 0.43950027) * (t >= 6.25E-4) * (t <= 9.0E-4))) * N / (2.0 * _F_ * dC2PQ7 * dC2PQ7))
   in Membrane
54. Cluster2_N5: Ca_extracellular [extracellular] <=> Ca [cytosol]
   modifier: CaChC2N5_Membrane [Membrane]
   rate = ((CaChC2N5_Membrane * ((938.644 * t) - 0.508563) * (t >= 6.25E-4) * (t <= 7.5E-4)) * N / (2.0 * _F_ * dC2N5 * dC2N5))
   in Membrane
55. Cluster2_PQ5: Ca_extracellular [extracellular] <=> Ca [cytosol]
   modifier: CaChC2PQ5_Membrane [Membrane]
   rate = (((CaChC2PQ5_Membrane * (( - 176.298 * t) + 0.1382907) * (t >= 5.0E-4) * (t < 5.5E-4)) + (((594.56038095 * t) - 0.28568141) * (t >= 5.5E-4) * (t <= 0.001075))) * N / (2.0 * _F_ * dC2PQ5 * dC2PQ5))
   in Membrane
56. Cluster2_N2: Ca_extracellular [extracellular] <=> Ca [cytosol]
   modifier: CaChC2N2_Membrane [Membrane]
   rate = (((CaChC2N2_Membrane * (( - 14.624 * t) + 0.04937) * (t >= 5.25E-4) * (t < 5.5E-4)) + (((770.466 * t) - 0.3824295) * (t >= 5.5E-4) * (t <= 7.5E-4))) * N / (2.0 * _F_ * dC2N2 * dC2N2))
   in Membrane
57. Cluster2_PQ2: Ca_extracellular [extracellular] <=> Ca [cytosol]
   modifier: CaChC2PQ2_Membrane [Membrane]
   rate = (((CaChC2PQ2_Membrane * ((610.846 * t) - 0.30318845) * (t >= 5.75E-4) * (t < 0.001075)) + (((99.96 * t) + 0.246014) * (t >= 0.001075) * (t <= 0.0011))) * N / (2.0 * _F_ * dC2PQ2 * dC2PQ2))
   in Membrane
58. Cluster2_PQ3: Ca_extracellular [extracellular] <=> Ca [cytosol]
   modifier: CaChC2PQ3_Membrane [Membrane]
   rate = ((CaChC2PQ3_Membrane * ((865.5368 * t) - 0.45861228) * (t >= 6.0E-4) * (t <= 8.5E-4)) * N / (2.0 * _F_ * dC2PQ3 * dC2PQ3))
   in Membrane
59. Cluster2_PQ1: Ca_extracellular [extracellular] <=> Ca [cytosol]
   modifier: CaChC2PQ1_Membrane [Membrane]
   rate = (((CaChC2PQ1_Membrane * ((268.848 * t) - 0.1065396) * (t >= 5.5E-4) * (t <= 5.75E-4)) + (((880.85 * t) - 0.47244175) * (t >= 6.25E-4) * (t <= 6.75E-4)) + (((0.0 * t) + 0.17123) * (t >= 7.25E-4) * (t <= 7.25E-4))) * N / (2.0 * _F_ * dC2PQ1 * dC2PQ1))
   in Membrane
60. Cluster2_PQ4: Ca_extracellular [extracellular] <=> Ca [cytosol]
   modifier: CaChC2PQ4_Membrane [Membrane]
   rate = ((CaChC2PQ4_Membrane * ((832.89454545 * t) - 0.43086636) * (t >= 5.75E-4) * (t <= 8.5E-4)) * N / (2.0 * _F_ * dC2PQ4 * dC2PQ4))
   in Membrane
61. Cluster2_R1: Ca_extracellular [extracellular] <=> Ca [cytosol]
   modifier: CaChC2R1_Membrane [Membrane]
   rate = (((CaChC2R1_Membrane * ((586.51809524 * t) - 0.2891999) * (t >= 5.75E-4) * (t < 0.0011)) + (((7.08585366 * t) + 0.34817556) * (t >= 0.0011) * (t <= 0.002125))) * N / (2.0 * _F_ * dC2R1 * dC2R1))
   in Membrane
62. Cluster2_PQ6: Ca_extracellular [extracellular] <=> Ca [cytosol]
   modifier: CaChC2PQ6_Membrane [Membrane]
   rate = (((CaChC2PQ6_Membrane * (( - 14.624 * t) + 0.04937) * (t >= 5.25E-4) * (t < 5.5E-4)) + (((755.72057143 * t) - 0.37431951) * (t >= 5.5E-4) * (t <= 9.0E-4))) * N / (2.0 * _F_ * dC2PQ6 * dC2PQ6))
   in Membrane
63. Cluster2_N6: Ca_extracellular [extracellular] <=> Ca [cytosol]
   modifier: CaChC2N6_Membrane [Membrane]
   rate = (((CaChC2N6_Membrane * (( - 527.989 * t) + 0.33172075) * (t >= 4.5E-4) * (t < 5.5E-4)) + (((770.466 * t) - 0.3824295) * (t >= 5.5E-4) * (t <= 7.5E-4))) * N / (2.0 * _F_ * dC2N6 * dC2N6))
   in Membrane

Parameters
d = 0.005 um; N = 1e+09 1; F = 96485.3 1; Ca_rest = 0.05 uM; Charge = 7.539e-05 1; h = 0.04 um; krem = 1500 s-1; beta = 0.089 um; adjust = 1 molecules.um-2; tmax = 0.0008125 s; A0 = 234730 1; sigma = 0.0001452 s
V0 = 0.122088 um3; CaM1_initial = 100 uM; CaM2_initial = 0 uM; deltAP = 0.02 s; q1 = 0 s; q2 = 0.02 s; mem1 = 1 1; mem2 = 1 1; rd = 0.06 uM; dC1PQ1 = 0.01 um; dC1PQ3 = 0.01 um; dC1PQ6 = 0.01 um
dC1PQ4 = 0.01 um; dC1PQ5 = 0.01 um; dC1PQ7 = 0.01 um; dC1PQ2 = 0.01 um; dC1N1 = 0.01 um; dC1N5 = 0.01 um; dC1R1 = 0.01 um; dC1N2 = 0.01 um; dC1N8 = 0.01 um; dC1N7 = 0.01 um; dC1N4 = 0.01 um; dC1N6 = 0.01 um
dC1N3 = 0.01 um; dC2N3 = 0.01 um; dC2N1 = 0.01 um; dC2N8 = 0.01 um; dC2N7 = 0.01 um; dC2N4 = 0.01 um; dC2PQ7 = 0.01 um; dC2N5 = 0.01 um; dC2PQ5 = 0.01 um; dC2N2 = 0.01 um; dC2PQ2 = 0.01 um; dC2PQ3 = 0.01 um
dC2PQ1 = 0.01 um; dC2PQ4 = 0.01 um; dC2R1 = 0.01 um; dC2PQ6 = 0.01 um; dC2N6 = 0.01 um; xC1N1 = 0 um; xC1N2 = 0 um; xC1N3 = 0 um; xC1N4 = 0 um; xC1N5 = 0 um; xC1N6 = 0 um; xC1N7 = 0 um
xC1N8 = 0 um; yC1N1 = 0 um; yC1N2 = 0 um; yC1N3 = 0 um; yC1N4 = 0 um; yC1N5 = 0 um; yC1N6 = 0 um; yC1N7 = 0 um; yC1N8 = 0 um; yC1R1 = 0 um; xC1R1 = 0 um; xC2R1 = 0 um
yC2R1 = 0 um; xC2N1 = 0 um; xC2N2 = 0 um; xC2N3 = 0 um; xC2N4 = 0 um; xC2N5 = 0 um; xC2N6 = 0 um; xC2N7 = 0 um; xC2N8 = 0 um; yC2N1 = 0 um; yC2N2 = 0 um; yC2N3 = 0 um
yC2N4 = 0 um; yC2N5 = 0 um; yC2N6 = 0 um; yC2N7 = 0 um; yC2N8 = 0 um; xC2PQ1 = 0 um; xC2PQ2 = 0 um; xC2PQ3 = 0 um; xC2PQ4 = 0 um; xC2PQ5 = 0 um; xC2PQ6 = 0 um; xC2PQ7 = 0 um
yC2PQ1 = 0 um; yC2PQ2 = 0 um; yC2PQ3 = 0 um; yC2PQ4 = 0 um; yC2PQ5 = 0 um; yC2PQ6 = 0 um; yC2PQ7 = 0 um; xC1PQ1 = 0 um; xC1PQ2 = 0 um; xC1PQ3 = 0 um; xC1PQ4 = 0 um; xC1PQ5 = 0 um
xC1PQ6 = 0 um; xC1PQ7 = 0 um; yC1PQ1 = 0 um; yC1PQ2 = 0 um; yC1PQ3 = 0 um; yC1PQ4 = 0 um; yC1PQ5 = 0 um; yC1PQ6 = 0 um; yC1PQ7 = 0 um